RPL32: pathway-derived functional interactions
Reactome functional interaction network. Organism: Homo sapiens.

RPL32 acts on [catalysis, same complex, shared input] EEF1A1.
RPL32 acts on [catalysis] EIF2S1, EIF2S2, EIF2S3.
RPL32 acts on and is acted on by [catalysis, same complex, shared input] FAU, RPL10, RPL10A, RPL11, RPL12, RPL13, RPL13A, RPL14, RPL15, RPL17, RPL18, RPL18A, RPL19, RPL21, RPL22, RPL23, RPL23A, RPL24, RPL26, RPL27, RPL27A, RPL28, RPL29, RPL3, RPL30, RPL31, RPL34, RPL35, RPL35A, RPL36, RPL36A, RPL37, RPL37A, RPL38, RPL39, RPL4, RPL41, RPL5, RPL6, RPL7, RPL7A, RPL8, RPL9, RPLP0, RPLP1, RPLP2, RPS10, RPS11, RPS12, RPS13, RPS14, RPS15, RPS15A, RPS16, RPS17, RPS18, RPS19, RPS2, RPS20, RPS21, RPS23, RPS24, RPS25, RPS26, RPS27, RPS27A, RPS28, RPS29, RPS3, RPS3A, RPS4X, RPS4Y1, RPS5, RPS6, RPS7, RPS8, RPS9, RPSA, UBA52.
RPL32 is acted on by [activation] DNAJC3, GRSF1.
RPL32 is acted on by [catalysis, same complex, shared input] SECISBP2.
RPL32 is acted on by [catalysis] SEC11A, SEC11C, SPCS1, SPCS2, SPCS3.
RPL32 is functionally linked, without direction, to [same complex, shared input] CASC3, DDOST, EEFSEC, EIF4A3, EIF4G1, EIF5B, ETF1, GSPT1, GSPT2, IMPACT, MAGOH, MAGOHB, NCBP1, NCBP2, PABPC1, PPP2CA, PPP2R1A, PPP2R2A, RBM8A, RNPS1, RPN1, RPN2, SEC61B, SEC61G, SMG1, SMG5, SMG6, SMG7, SMG8, SMG9, SRP14, SRP19, SRP54, SRP68, SRP72, SRP9, SRPRA, SRPRB, SSR1, SSR2, SSR3, SSR4, TRAM1, UPF1, UPF2, UPF3A, UPF3B.
RPL32 is functionally linked, without direction, to [same complex] EIF2AK4, GCN1.
RPL32 is functionally linked, without direction, to [shared input] DCP1A, EEF2, EIF1AX, PNRC2.